MNXR109752: R05672

Reaction: acetyl-CoA + N(6),N(6),O-tridemethylpuromycin 5'-phosphate = N-Acetyl-N6,N6,O-tridemethylpuromycin-5'-phosphate + CoA
Mass and charge balanced.
EC numbers: 2.3.-.-

The same reaction in each source database:
- KEGG R05672: N6,N6,O-Tridemethylpuromycin-5'-phosphate + Acetyl-CoA <=> N-Acetyl-N6,N6,O-tridemethylpuromycin-5'-phosphate + CoA
- ModelSEED rxn03942 (R05672): Acetyl-CoA + N6,N6,O-Trimethylpuromycin-5'-phosphate = CoA + H+ + N-Acetyl-N6,N6,O-tridemethylpuromycin-5'-phosphate
